Pathway figure: Proposed F9775 (25 and 26) and orsellinic acid (27) biosynthetic pathway catalyzed by TE containing NR-PKS, OrsA
Paper: Unraveling polyketide synthesis in members of the genus Aspergillus. Yi-Ming Chiang, et al. Appl Microbiol Biotechnol. ;86(6):1719-1736. PMC3110678, F7
